Recycling endosome
Organism: Homo sapiens
Source: UniProt location, location

Members (52):
- ACKR1, ACKR2, ACKR3, ACKR4, AMOTL2, ANK2, ARHGAP44, ATP11A, AVL9, BACE1, C1orf210, CLN3, COMMD1, DENND2B, DENND6A, DENND6B, DNM2, ENTR1, GPER1, INPP5F, ITGB1, ITSN1, KCNK1, LAMP5, LZTR1, MCTP1, MICALL2, NISCH, OPTN, PANK1, PHETA1, PHETA2, PLA2G3, PLA2G5, RAB11FIP1, RAB14, RABEP1, RABGEF1, RELCH, RNF11, SGK3, TBC1D17, TMEM230, TMUB1, TNIK, UNC13D, VIPAS39, VPS33B, VPS50, VPS51
- VPS52, VPS53